MNXR179025: TRANS-RXNAVI-27596.ce.brachyexp.CPD0-1048_CPD0-1048

Reaction: PMF (MNXM01) [side 1] + octyl alpha-D-glucose (MNXM20057) [side 2] = PMF (MNXM01) [side 2] + octyl alpha-D-glucose (MNXM20057) [side 1]
Mass and charge balanced. Transport between compartments.
Compounds:
- PMF (MNXM01; mnx:PMF), H, charge 1, SMILES [H+]
- octyl alpha-D-glucose (MNXM20057; chebi:71630), C14H28O6, charge 0, SMILES CCCCCCCCO[C@H]1O[C@H](CO)[C@@H](O)[C@H](O)[C@H]1O

The same reaction in each source database:
- ModelSEED rxn29840 (TRANS-RXNAVI-27596.ce.brachyexp.CPD0-1048_CPD0-1048): H+ [inside] + Glcp-alpha-octyl [outside] = H+ [outside] + Glcp-alpha-octyl [inside]
